MNXR114488: gamma-D-glutamyl-L-lysine dipeptidyl-peptidase

Reaction: L-lysine + L-alanyl-D-glutamate = L-Alanyl-gamma-D-glutamyl-L-lysine + H2O
Mass and charge balanced.
Compounds:
- L-lysine (MNXM1364268; chebi:32551), C6H15N2O2, charge 1, SMILES [NH3+]CCCC[C@H]([NH3+])C(=O)[O-]
- L-alanyl-D-glutamate (MNXM3630; chebi:61395), C8H13N2O5, charge -1, SMILES C[C@H]([NH3+])C(=O)N[C@H](CCC(=O)[O-])C(=O)[O-]
- L-Alanyl-gamma-D-glutamyl-L-lysine (MNXM168080; chebi:176940), C14H26N4O6, charge 0, SMILES C[C@H](N)C(=O)N[C@H](CCC(=O)N[C@@H](CCCCN)C(=O)O)C(=O)O
- H2O (WATER; mnx:WATER), H2O, charge 0, SMILES [H]O[H]
EC numbers: 3.4.14.13 (gamma-D-glutamyl-L-lysine dipeptidyl-peptidase)

The same reaction in each source database:
- KEGG R11190: L-Alanyl-gamma-D-glutamyl-L-lysine + H2O <=> L-Alanyl-D-glutamate + L-Lysine
